Drug-mediated inhibition of ERBB2 signaling

Organism: Homo sapiens
Source: Reactome R-HSA-9652282

Signaling by ERBB2 can be pharmacologically inhibited with tyrosine kinase inhibitors (TKIs) (Nelson and Fry 2001, Xia et al. 2002, Wood et al. 2004, Rabindran et al. 2004, Gandreau et al. 2007, Jani et al. 2007, Li et al. 2008, Hichkinson et al. 2010, Traxler et al. 2014, Hanker et al. 2017), and therapeutic antibodies, such as trastuzumab (Hudziak et al. 1989, Carter et al. 1992, Pickl and Ries 2009, Maadi et al. 2018) and pertuzumab (Franklin et al. 2004).
Evidence (PubMed): 15093539, 15256466, 2566907, 12214266, 28274957, 1350088, 29490608, 18408761, 18978815, 17942920, 15374980, 11278435, 15173008, 17575237, 20145185

Parent pathway: Signaling by ERBB2

Steps (the source gives no order):

Step 1. ERBB2 binds trastuzumab
ERBB2:ERBIN:HSP90:CDC37 [plasma membrane] + D5v8 (5082) [extracellular region] => ERBB2:trastuzumab:ERBIN:HSP90:CDC37 [plasma membrane]
ERBB2 signaling is inhibited by binding of ERBB2 to ERBB2-directed therapeutic recombinant antibody trastuzumab (herceptin), used an anti-cancer therapeutic in tumors that overexpress ERBB2 (Hudziak et al. 1989, Carter et al. 1992). Trastuzumab does not prevent homodimerization of overexpressed ERBB2 and remains bound to ERBB2 (HER2) homodimers (Maadi et al. 2018). Autophosphorylation of ERBB2 homodimers and downstream signaling is inhibited by trastuzumab (Pickl and Ries 2009). It is unclear whether trastuzumab mainly acts through endocytosis-mediated downregulation of ERBB2 receptor on the cell surface or through interference with the kinase activity. The mechanism of trastuzumab action may also rely on antibody-dependent cellular cytotoxicity (ADCC) (Maadi et al. 2008).
Where:
  ERBB2:ERBIN:HSP90:CDC37 = complex of HSP90, ErbB2, CDC37 homodimer, ERBIN
  HSP90 = complex of 2 HSP90AA1(2-732)
  CDC37 homodimer = complex of 2 CDC37
  ERBB2:trastuzumab:ERBIN:HSP90:CDC37 = complex of HSP90, CDC37 homodimer, ERBB2:trastuzumab, ERBIN
  ERBB2:trastuzumab = complex of ErbB2, D5v8 (5082)
Evidence (PubMed): 2566907, 1350088, 29490608, 18978815

Step 2. ERBB2 binds TKIs
lapatinib, neratinib, afatinib, AZ5104, tesevatinib, canertinib, sapitinib, CP-724714, AEE78 [cytosol] + ERBB2:ERBIN:HSP90:CDC37 [plasma membrane] => ERBB2:TKIs:ERBIN:HSP90:CDC37 [plasma membrane]
ERBB2 can bind to and be inhibited by the following tyrosine kinase inhibitors (TKIs):
lapatinib (Xia et al. 2002, Wood et al. 2004)
neratinib (Rabindran et al. 2004)
afatinib (Li et al. 2008)
AZ5104 (Hanker et al. 2017)
tesevatinib (Gendreau et al. 2007)
canertinib (Nelson and Fry 2001)
sapitinib (Hickinson et al. 2010)
CP-724714 (Jani et al. 2007)
AEE788 (Traxler et al. 2014). Tyrosine kinase inhibitors do not prevent ERBB2 heterodimerization, but intefere with its kinase activity.
The following tyrosine kinase inhibitors were shown to be especially effective against overexpressed ERBB2 and to inhibit kinase activity of ERBB2 homodimers:
afatinib (Rabindran et al. 2004)
neratinib (Rabindran et al. 2004)
lapatinib (Rabindran et al. 2004).
Where:
  lapatinib, neratinib, afatinib, AZ5104, tesevatinib, canertinib, sapitinib, CP-724714, AEE78 = any of AEE788, AZ5104, Afatinib, CP-724714, CI-1033, Tykerb, HKI-272, Sapitinib, XL647
  AEE788 = AEE788 [Guide to Pharmacology:7643]
  AZ5104 = AZ5104 [Guide to Pharmacology:11580]
  Afatinib = afatinib [Guide to Pharmacology:5667]
  CP-724714 = CP-724714 [Guide to Pharmacology:7883]
  CI-1033 = canertinib [Guide to Pharmacology:5675]
  Tykerb = lapatinib [Guide to Pharmacology:5692]
  HKI-272 = neratinib [Guide to Pharmacology:5686]
  Sapitinib = sapitinib [Guide to Pharmacology:7717]
  XL647 = tesevatinib [Guide to Pharmacology:7944]
  ERBB2:TKIs:ERBIN:HSP90:CDC37 = complex of HSP90, CDC37 homodimer, ERBIN, ERBB2:TKIs
  ERBB2:TKIs = complex of lapatinib, neratinib, afatinib, AZ5104, tesevatinib, canertinib, sapitinib, CP-724714, AEE78, ErbB2
Evidence (PubMed): 17942920, 15256466, 15374980, 11278435, 15173008, 12214266, 28274957, 17575237, 18408761, 20145185

Step 3. ERBB2 binds pertuzumab
pertuzumab (5046) [extracellular region] + ERBB2:ERBIN:HSP90:CDC37 [plasma membrane] => ERBB2:pertuzumab:ERBIN:HSP90:CDC37 [plasma membrane]
Pertuzumab is an ERBB2-directed therapeutic antibody that binds to ERBB2 and sterically blocks receptor dimerization and signaling (Franklin et al. 2004).
Where:
  ERBB2:pertuzumab:ERBIN:HSP90:CDC37 = complex of HSP90, ERBB2:pertuzumab, CDC37 homodimer, ERBIN
  ERBB2:pertuzumab = complex of ErbB2, pertuzumab (5046)
Evidence (PubMed): 15093539

Participating genes (6): 5046, 5082, CDC37, ERBB2, ERBIN, HSP90AA1